A biochemical reaction

Equation:
Chlorobenzene + Oxygen + NADH + H+ <=> 3-Chloro-cis-1,2-dihydroxycyclohexa-3,5-diene + NAD+

Compounds:
NAD+ (C00003, C21H28N7O14P2)
NADH (C00004, C21H29N7O14P2)
Oxygen (C00007, O2)
H+ (C00080, H)
Chlorobenzene (C06990, C6H5Cl)
3-Chloro-cis-1,2-dihydroxycyclohexa-3,5-diene (C12837, C6H7ClO2)

Substrate-product pairs:
NAD+ / NADH (RC00001)
Chlorobenzene / 3-Chloro-cis-1,2-dihydroxycyclohexa-3,5-diene (RC00098)

Pathways:
Chlorocyclohexane and chlorobenzene degradation (map00361)
Microbial metabolism in diverse environments (map01120)
Degradation of aromatic compounds (map01220)

The reaction described above: chlorobenzene,NADH:oxygen oxidoreductase (1,2-hydroxylating)
KEGG reaction R06856

Enzymes:
chlorobenzene dioxygenase (EC 1.14.12.26)

Orthologs:
benzene/toluene/chlorobenzene dioxygenase subunit alpha (todC1, bedC1, K03268)
benzene/toluene/chlorobenzene dioxygenase subunit beta (todC2, bedC2, K16268)
benzene/toluene/chlorobenzene dioxygenase ferredoxin component (todB, tcbAc, K18089)
benzene/toluene/chlorobenzene dioxygenase ferredoxin reductase component (todA, tcbAd, K18090)

Comment:
chlorobenzene dioxygenase

Cross-references:
RHEA: 57515
